LRP12 (low density lipoprotein receptor-related protein 12)
Signalling relations curated in SPIKE. Organism: Homo sapiens.

Interacts with: SNAPIN (Y2H) [PMID 17145710]; ACTN2 (Y2H) [PMID 17145710]; MYOT (Y2H) [PMID 17145710]; ZFYVE9 (Y2H) [PMID 17145710]; RACK1 (Y2H) [PMID 17145710]